Hypnorm
Rattus norvegicus, Comparative Toxicogenomics Database, MeSH C001432

Effects on cell and tissue processes:
- Hypnorm results in increased leukocyte tethering or rolling, in Skin (PMID 9527521)
